C1a-C1a:O1a+*-*+Z:*-*
KEGG reaction class RC01145 (atom-type changes at the reaction centre, the different atoms and the matched atoms)

Substrate-product pairs
  Methanol / Methyl-Co(III) corrinoid protein

Reactions
  Methanol + Co(I) corrinoid protein <=> Methyl-Co(III) corrinoid protein + H2O (R04384)

Orthologs
  methanol---5-hydroxybenzimidazolylcobamide Co-methyltransferase [EC:2.1.1.90] (K04480)
